# CCR4-NOT transcription complex subunit 10
KEGG ortholog K12607
Symbol: CNOT10

## Pathways
* RNA degradation (map03018)

## Functional classification
* KEGG Orthology (KO) > Brite Hierarchies > Protein families: genetic information processing > Messenger RNA biogenesis
* Messenger RNA biogenesis > Eukaryotic type > mRNA degradation factors > 3'-5' decay > Ccr4-NOT complex

## Genes in model organisms
* Homo sapiens (human): CNOT10
* Mus musculus (house mouse): Cnot10
* Drosophila melanogaster (fruit fly): Not10
* Arabidopsis thaliana (thale cress): AT5G35430
* Rattus norvegicus (rat): Cnot10
* Danio rerio (zebrafish): cnot10
* Oryza sativa japonica (Japanese rice): 4346428

## References
* Farber V et al. Trypanosome CNOT10 is essential for the integrity of the NOT deadenylase complex and for degradation of many mRNAs. Nucleic Acids Res 41:1211-22 (2013) doi:10.1093/nar/gks1133
